Drug: Clopimozide (USAN/INN)
KEGG drug D02649

Properties
  Formula: C28H28ClF2N3O
  Exact mass: 495.1889
  Mol weight: 495.99

Efficacy
  Antipsychotic

Comment
  See Pimozide
  Diphenylbutylpiperidine derivative

Cross-references
  CAS: 53179-12-7
  PubChem: 17396819
  LigandBox: D02649
  NIKKAJI: J9.712H
